Secretion of FABP4 in association with lipolysis
Fatty Acid-Binding Protein 4 (FABP4): Pathophysiological Insights and Potent Clinical Biomarker of Metabolic and Cardiovascular Diseases. Masato Furuhashi, et al. Clin Med Insights Cardiol. 2014;8(Suppl 3):23-33. PMC4315049, F2

Secretion of FABP4 in association with lipolysis. FABP4 lacks an N-terminal secretory signal sequence, which is necessary for the classical ER–Golgi-dependent secretory pathway, but FABP4 can be secreted via the ER–Golgi-independent pathway. FABP4 is secreted from adipocytes in association with two distinct signal pathways of activation of lipolysis by phosphorylation of HSL, including β-adrenergic receptor-mediated AC-PKA and NPR-A-mediated GC-PKG pathways. FABP4 also interacts with HSL for regulation of its activity. FABP4 may be a carrier protein for transport of FAs generated by lipolysis from lipid droplets to extracellular and/or intracellular utilization.Abbreviations: AC, adenyl cyclase; AR, adrenergic receptor; ATGL, adipose triglyceride lipase; AQP7, aquaporin 7; DAG, diacylglyceride; ER, endoplasmic reticulum; FA, fatty acid; GC, guanylyl cyclase; HSL, hormone-sensitive lipase; MAG, monoacylgyceride; MGL, monoacylglycerol lipase; NPR-A, natriuretic peptide receptor-A; TAG, triacylglyceride; IRS-1, insulin receptor substrate 1; PDE-3B, phosphodiesterase 3B; PI3K, phosphatidylinositol-3-kinase; PKA, protein kinase A; PKB, protein kinase B; PKG, protein kinase G.

Possible Homo sapiens genes, matched automatically to the figure's text: AQP7, IRS1, GC, PDE3B, FABP4, MAG
